GALNT10: pathway-derived functional interactions
Reactome functional interaction network. Organism: Homo sapiens.

GALNT10 acts on [catalysis] MUC1, MUC12, MUC13, MUC15, MUC16, MUC17, MUC19, MUC2, MUC20, MUC21, MUC3A, MUC3B, MUC4, MUC5AC, MUC5B, MUC6, MUC7, MUCL1.